Possible Mus musculus genes, matched automatically to the figure's text: Smad2, Smad5, Smad1, Smad3

Caption: Model of regulation of angiogenesis by the ancillary receptor endoglin. TGF-β can stimulate two distinct type I receptor/Smad signalling pathways with opposite effects in ECs. The TGF-β/ALK5 signalling pathway leads to inhibition of cell proliferation and migration, whereas the TGF-β/ALK1 pathway induces EC proliferation and migration. Endoglin, an accessory TGF-β receptor, highly expressed during angiogenesis, is essential for ALK1 signalling. In the absence of endoglin, the TGF-β/ALK5 signalling is predominant and maintains quiescent the endothelium. High endoglin expression stimulates the ALK1 pathway and indirectly inhibits ALK5 signalling, thus promoting the activation state of angiogenesis.
Paper: Endoglin promotes endothelial cell proliferation and TGF-β/ALK1 signal transduction. Franck Lebrin, et al. EMBO J. 2004 Oct 13;23(20):4018-4028. PMC524335, F7
Pathway figure: Regulation of angiogenesis by the ancillary receptor endoglin
